Flavin Mononucleotide
Mus musculus, Comparative Toxicogenomics Database, MeSH D005486

Interactions in context:
- IDH2 protein mutant form results in increased abundance of Flavin Mononucleotide (PMID 27469509)
- Triazines inhibits the reaction [IDH2 protein mutant form results in increased abundance of Flavin Mononucleotide] (PMID 27469509)
